Complex: DNA ligase IV-XRCC4-XLF complex
Species: Homo sapiens
Database: CORUM
Functions: nucleus; DNA repair
Purification: anti tag coimmunoprecipitation
Reference: PMID 16439205

Subunits (3):
- LIG4 (DNA ligase 4): DNA ligase 4
- NHEJ1 (non-homologous end joining factor 1): Non-homologous end-joining factor 1
- XRCC4 (X-ray repair cross complementing 4): DNA repair protein XRCC4
